An enzyme class
Reactions measured:
- Diphosphate + Nicotinamide nucleotide <-> 5-Phospho-alpha-D-ribose 1-diphosphate + Nicotinamide

EC 2.4.2.12, nicotinamide phosphoribosyltransferase (SABIO-RK enzyme)
Other names: NMN pyrophosphorylase; nicotinamide-D-ribonucleotide:diphosphate phospho-alpha-D-ribosyltransferase; nicotinamide mononucleotide pyrophosphorylase; nicotinamide mononucleotide synthetase; NMN synthetase; nicotinamide-nucleotide:diphosphate phospho-alpha-D-ribosyltransferase
Class: Transferases > Glycosyltransferases > Pentosyltransferases